Charge-Transfer Complex of Linifanib with 2,3-dichloro-3,5-dicyano-1,4-benzoquinone: Synthesis, Spectroscopic Characterization, Computational Molecular Modelling and Application in the Development of Novel 96-microwell Spectrophotometric Assay
Charge-Transfer Complex of Linifanib with 2,3-dichloro-3,5-dicyano-1,4-benzoquinone: Synthesis, Spectroscopic Characterization, Computational Molecular Modelling and Application in the Development of Novel 96-microwell Spectrophotometric Assay. Ibrahim A Darwish, et al. Drug Des Devel Ther. 2021;15:1167-1180. PMC7966300, F10

Scheme for the CT reaction pathway of LFB with DDQ.
